class I lanthipeptide synthase
KEGG ortholog K20483
Symbol: lanB, nisB, spaB, epiB
EC: 3.13.2.4

[Pathways]
Two-component system (map02020)
Quorum sensing (map02024)

[Functional classification]
Enzymes > 3. Hydrolases > 3.13  Acting on carbon-sulfur bonds > 3.13.2  Thioether and trialkylsulfonium hydrolases > 3.13.2.4  lanthipeptide synthase

[References]
Kuipers OP et al. Characterization of the nisin gene cluster nisABTCIPR of Lactococcus lactis. Requirement of expression of the nisA and nisI genes for development of immunity. Eur J Biochem 216:281-91 (1993) PMID:7689965
Zhang Q et al. Evolution of lanthipeptide synthetases. Proc Natl Acad Sci U S A 109:18361-6 (2012) doi:10.1073/pnas.1210393109
